MT-ND3: pathway-derived functional interactions
Reactome functional interaction network. Organism: Homo sapiens.

- MT-ND3 is acted on by [activation] COQ10A, COQ10B, DMAC1, DMAC2, FOXRED1, SFXN4.
- MT-ND3 is functionally linked, without direction, to [same complex, shared input] ACAD9, COA1, ECSIT, MT-ND1, MT-ND2, MT-ND4, MT-ND5, MT-ND6, NDUFA1, NDUFA10, NDUFA11, NDUFA12, NDUFA13, NDUFA2, NDUFA3, NDUFA5, NDUFA6, NDUFA7, NDUFA8, NDUFA9, NDUFAB1, NDUFAF1, NDUFAF2, NDUFAF3, NDUFAF4, NDUFAF5, NDUFAF6, NDUFAF7, NDUFB1, NDUFB10, NDUFB11, NDUFB2, NDUFB3, NDUFB4, NDUFB5, NDUFB6, NDUFB7, NDUFB8, NDUFB9, NDUFC1, NDUFC2, NDUFS1, NDUFS2, NDUFS3, NDUFS4, NDUFS5, NDUFS6, NDUFS7, NDUFS8, NDUFV1, NDUFV2, NDUFV3, TIMMDC1, TMEM126B.
- MT-ND3 is functionally linked, without direction, to [same complex] TMEM186.